# POTRA-like domain-containing usher, CupB3 (PA4804)

Organism: Pseudomonas aeruginosa PAO1
Location: Cytoplasmic Membrane
General function: amino acid transmembrane transport
Specific function: amino acid transmembrane transporter activity

## Gene Ontology
Component: membrane
Function: amino acid transmembrane transporter activity
Process: amino acid transmembrane transport